conduritol epoxide
Mus musculus, Comparative Toxicogenomics Database, MeSH C011423

Interactions in context:
- [conduritol epoxide binds to and results in decreased activity of GBA1 protein] which affects the localization of SNCA protein (PMID 19576930)
- [conduritol epoxide binds to and results in decreased activity of GBA1 protein] which results in increased expression of SNCA protein (PMID 19576930)
